Pentose phosphate pathway in Synechococcus sp. (strain JA-3-3Ab) (Cyanobacteria bacterium Yellowstone A-Prime)

Class: Carbohydrate degradation

Sub-pathway: D-ribose 5-phosphate from D-ribulose 5-phosphate (non-oxidative stage)
Step 1 of 1: Ribose-5-phosphate isomerase A, gene rpiA (CYA_2325), UniProt Q2JSC9, EC 5.3.1.6
  aldehydo-D-ribose 5-phosphate = D-ribulose 5-phosphate [RHEA:14657]
  Function: Catalyzes the reversible conversion of ribose-5-phosphate to ribulose 5-phosphate.
  Evidence for the pathway: by sequence model
